Pathway figure: Plastidial acyl carrier protein Δ9‐desaturase modulates eicosapentaenoic acid biosynthesis and triacylglycerol accumulation in Phaeodactylum tricornutum
Paper: Plastidial acyl carrier protein Δ9‐desaturase modulates eicosapentaenoic acid biosynthesis and triacylglycerol accumulation in Phaeodactylum tricornutum . Richard Smith, et al. Plant J. 2021 Jun;106(5):1247-1259. PMC8360179, F5
Text mining of the figure suggests these Homo sapiens genes: ACY1, DES, LPA, PC

Caption: Proposed pathway for EPA biosynthesis and possible EPA import routes from the ER into the chloroplast of Phaeodactylum tricornutum.Red text indicates increased pool size of metabolite or activity of enzyme in knockout cells. Blue text indicates reduced pool size or activity of enzyme. de novo synthesized 16:0‐ACP enters the prokaryotic pathway where it can be used in the plastid for the production of MGDG, DGDG, SQDG and PG via a canonical prokaryotic pathway or desaturated by PAD to 16:1n7‐ACP and further by soluble ACP desaturases. When exported to the cytosol through the long‐chain acyl‐CoA synthases pathway to enter the eukaryotic pathway, C16‐ACPs are hydrolyzed by unknown FAT and FFA are exported through the plastidial membrane to enter CoA pool. 16:0‐CoA in elongated to 18:0‐CoA with further desaturation by homolog of Arabidopsis ADS1 to produce 18:1Δ9‐CoA, which is at the base of PUFA biosynthesis. Newly produced EPA could be incorporated into acyl‐CoA and imported from ER into the chloroplast for galactolipid synthesis. From the ER, EPA could be imported into the chloroplast as incorporated into PA or DAG. EPA can be converted into TAG by an acyl‐independent PDAT after acyl‐editing or enter the Kennedy pathway and be converted into TAG by DGAT. ACP, acyl carrier protein; ADS1, Δ9‐acyl‐CoA desaturase; ATS1, plastidic glycerol‐3‐phosphate acyltransferase; ATS2, plastidic lysophosphatidic acid transferase; CoA, coenzyme A; DAG, diacylglycerols; DGAT, acyl‐CoA:diacylglycerol acyltransferase; DGDG, digalactosyldiacylglycerol; DGTA, diacylglycerylhydroxymethyltrimethyl‐β‐alanine; ER, endoplasmic reticulum; FAD, fatty acid desaturases; FASII, fatty acid synthase of type II; FAT, fatty acyl‐ACP thioesterases; FFA, free fatty acids; G3P, glycerol‐3‐phosphate; GPAT, glycerol‐3‐phosphate acyltransferase; LACS, long chain acyl‐coenzyme A synthetase; LC‐PUFA, long chain polyunsaturated fatty acids; LPA, lysophosphatidic acid; LPAAT, lysophosphatidic acid acyltransferase; LPC, lysophosphatidylcholine; LPCAT, lysophosphatidylcholine acyltransferase; MGDG, monogalactosyldiacylglycerol; PA, phosphatidic acid; PAD, palmitoyl‐ACP Δ9‐desaturase; PAP, phosphatidic acid phosphatase; PC, phosphatidylcholine; PDAT, phospholipid:diacylglycerol acyltransferase; PDCT, phosphatidycholine:diacylglycerol cholinephosphotransferase; PE, phosphatidylethanolamine; PG, phosphatidylglycerol; PGPS, phosphatidylglycerol phosphate synthase; PI, phosphatidylinositol; PS, phosphatidylserine; SQDG, sulfoquinovosyldiacylglycerol; TAG, triacylglycerols.
